MNXR147642: L-serine hydro-lyase (adding pyrazole)

Reaction: pyrazole + L-serine = 3-(pyrazol-1-yl)-L-alanine + H2O
Mass and charge balanced.
Compounds:
- pyrazole (MNXM1106049; chebi:17241), C3H4N2, charge 0, SMILES C1=CNN=C1
- L-serine (MNXM737787; chebi:33384), C3H7NO3, charge 0, SMILES [NH3+][C@@H](CO)C(=O)[O-]
- 3-(pyrazol-1-yl)-L-alanine (MNXM2327; chebi:57747), C6H9N3O2, charge 0, SMILES [NH3+][C@@H](CN1C=CC=N1)C(=O)[O-]
- H2O (WATER; mnx:WATER), H2O, charge 0, SMILES [H]O[H]
EC numbers: 4.2.1.50 (pyrazolylalanine synthase)

The same reaction in each source database:
- KEGG R02378 (L-serine hydro-lyase (adding pyrazole)): L-Serine + Pyrazole <=> 3-(Pyrazol-1-yl)-L-alanine + H2O
- MetaCyc PYRAZOLYLALANINE-SYNTHASE-RXN: pyrazole + L-serine = H2O + 3-(pyrazol-1-yl)-L-alanine
- Rhea 24512: pyrazole + L-serine = 3-(pyrazol-1-yl)-L-alanine + H2O
- ModelSEED rxn01711 (L-Serine hydro-lyase (adding pyrazole); L-serine hydro-lyase (adding pyrazole); L-serine hydro-lyase [adding pyrazole, 3-(pyrazol-1-yl)-L-alanine-forming]; R02378; beta-(1-pyrazolyl)alanine synthase; beta-pyrazolylalaninase; pyrazolylalanine synthase): L-Serine + Pyrazole = H2O + beta-Pyrazol-1-ylalanine
